MNXR160456: Omega-3 desaturase (14:0/18:4(6Z,9Z,12Z,15Z))(PC sn-2)

Reaction: Phosphatidylcholine(14:0/18:3(6Z,9Z,12Z)) (MNXM1093709) + 2 NADH (MNXM10) + 2 Ferricytochrome b5 (MNXM726596) + O2 (MNXM735438) = Phosphatidylcholine(14:0/18:4(6Z,9Z,12Z,15Z)) (MNXM1093710) + 2 Ferrocytochrome b5 (MNXM726614) + 2 NAD(+) (MNXM8) + 2 H2O (WATER)
Not balanced or not checked.
Compounds:
- Phosphatidylcholine(14:0/18:3(6Z,9Z,12Z)) (MNXM1093709; biggM:pc140183n6)
- NADH (MNXM10; chebi:57945), C21H27N7O14P2, charge -2, SMILES NC(=O)C1=CN([C@@H]2O[C@H](COP(=O)([O-])OP(=O)([O-])OC[C@H]3O[C@@H](N4C=NC5=C4N=CN=C5N)[C@H](O)[C@@H]3O)[C@@H](O)[C@H]2O)C=CC1
- Ferricytochrome b5 (MNXM726596; biggM:ficytb5)
- O2 (MNXM735438; chebi:15379), O2, charge 0, SMILES O=O
- Phosphatidylcholine(14:0/18:4(6Z,9Z,12Z,15Z)) (MNXM1093710; biggM:pc140184n3)
- Ferrocytochrome b5 (MNXM726614; biggM:focytb5)
- NAD(+) (MNXM8; chebi:57540), C21H26N7O14P2, charge -1, SMILES NC(=O)C1=CC=C[N+]([C@@H]2O[C@H](COP(=O)([O-])OP(=O)([O-])OC[C@H]3O[C@@H](N4C=NC5=C4N=CN=C5N)[C@H](O)[C@@H]3O)[C@@H](O)[C@H]2O)=C1
- H2O (WATER; mnx:WATER), H2O, charge 0, SMILES [H]O[H]

The same reaction in each source database:
- BiGG PCW3DS_MYRS_STA_sn2_c (Omega-3 desaturase (14:0/18:4(6Z,9Z,12Z,15Z))(PC sn-2)): 2 H2O H2O + 2 Nicotinamide adenine dinucleotide + 2 Ferrocytochrome b5 + Phosphatidylcholine(14:0/18:4(6Z,9Z,12Z,15Z)) = 2 Nicotinamide adenine dinucleotide - reduced + O2 O2 + 2 Ferricytochrome b5 + Phosphatidylcholine(14:0/18:3(6Z,9Z,12Z))
